Text mining of the figure suggests these Homo sapiens genes: CDK2, CD19, BCR, IGF1, PTEN, MAPK3, RAC1, NFKB1, CHIA, FGFR2, NR4A1, EGF, MTOR, TLR2, GSK3B, VEGFA, IL6, BRCA1, TSC2, ITGB1, BAD, CAT, MYC, HGF, FN1, RELA, EGFR, ATF4, RBL2, EBP, EIF4E, MYB
Text mining of the figure suggests these Mus musculus genes: Ng, Cdk2, Cd19, Bcr, Igf1, Pten, Mapk3, Rac1, Nfkb1, ap, Fgfr2, Nr4a1, Egf, Mtor, Tlr2, Gsk3b, Vegfa, Ds, Il6, Brca1, Tsc2, Ty, Itgb1, tor, Bad, Cat, Myc, Hgf, Fn1, Ps, Rela, Akt2, Egfr, Atf4, tp, Rbl2, Ebp, Eif4e, Myb

Caption: Screening of PI3K/AKT signaling pathway for regulation of EndMT in AS. (A) network of bioactive ingredients with PI3K/AKT targets extracted from directly intersected and PPI core targets. (B) The specific position and function of PI3K/AKT targets in signaling pathways. The red nodes and the yellow nodes represent the specific position of targets screened from PPI and from directly intersected targets respectively in the pathways.
Paper: Network pharmacology and experimental analysis to reveal the mechanism of Dan-Shen-Yin against endothelial to mesenchymal transition in atherosclerosis. Mengyun Hong, et al. Front Pharmacol. 2022;13:946193. PMC9449326, F2
Pathway figure: Network pharmacology and experimental analysis to reveal the mechanism of Dan-Shen-Yin against endothelial to mesenchymal transition in atherosclerosis
